A drug

[Properties]
  Formula: C16H17N3O7S2. 2Na
  Exact mass: 473.0303
  Mol weight: 473.44

[Efficacy]
  Antibacterial, Cell wall biosynthesis inhibitor

[Targets]
  penicillin binding protein

[Pathways of the targets]
  Peptidoglycan biosynthesis (ko00550)

[Class]
  Antibacterial
  DG01710  beta-Lactam antibiotic
  DG01713  Penicillin skeleton group
  DG01480  Penicillin

Name of this drug: Suncillin sodium (USAN)
KEGG drug D05974

[Classification]
  Drug groups > Antibacterial > DG01710  beta-Lactam antibiotic > DG01713  Penicillin skeleton group > DG01480  Penicillin
  Antimicrobials > Antibacterials > Cell wall biosynthesis inhibitor, beta-lactam > Other penicillin

[Comment]
  beta-Lactam, penicillin, Semisynthetic penicillin

[Cross-references]
  CAS: 23444-86-2
  PubChem: 47207632
  LigandBox: D05974
